The Babesia bovis 10 TMS Secreted Membrane Protein (Bb-Mtm) Family (TC 9.B.409)

Transporter Classification Database family. Class 9: Incompletely Characterized Transport Systems; subclass 9.B: Putative transport proteins.

The Babesia bovis 10 TMS Secreted Multigene Membrane Protein (Bb-Mtm) Family

Babesia bovis causes a pathogenic form of babesiosis in cattle. Following invasion of red blood cells (RBCs) the parasite extensively modifies host cell structural and mechanical properties via the export of numerous proteins. Despite their crucial role in virulence and pathogenesis, such proteins have not been functionally characterized. Hakimi et al. 2020 described the surface biotinylation of infected RBCs (iRBCs), followed by proteomic analysis. They identified a multigene family (mtm) that encodes predicted multi-transmembrane integral membrane proteins which are exported and expressed on the surface of iRBCs. One mtm gene was downregulated in blasticidin-S-resistant parasites, suggesting an association with blasticidin S uptake. These homologues are of varying sizes with many having 10 TMSs, but some having 12, and others 16 TMSs. Repeat seœuences in the TM domain have been identified in several of these proteins.

Induced knockdown of a novel exported protein encoded by BBOV_III004280, named VESA export-associated protein (BbVEAP) with a single N-terminal TMS, resulted in a decreased growth rate, reduced RBC surface ridge numbers, mis-localized VESA1, and abrogated cytoadhesion to endothelial cells, suggesting that BbVEAP is a novel virulence factor for B. bovis (Hakimi et al. 2020).